Regulated entity: Translation release factor ERF1-ERF3
Type: complex
Organism: Homo sapiens
Identifier: SIGNOR-C494
Members: GTP, GSPT1, ETF1

Curated causal relations that act on it:
peptide (small molecule) up-regulates the activity of Translation release factor ERF1-ERF3 (complex) by binding.
  Evidence (PMID 29735640; Homo sapiens): Termination of mRNA translation occurs when a stop codon enters the A site of the ribosome, and in eukaryotes is mediated by release factors eRF1 and eRF3, which form a ternary eRF1/eRF3–guanosine triphosphate (GTP) complex. eRF1 recognizes the stop codon, and after hydrolysis of GTP by eRF3, mediates release of the nascent peptide.

ETF1 (Eukaryotic peptide chain release factor subunit 1) is a component of Translation release factor ERF1-ERF3 (complex).
  Evidence (PMID 29735640; Homo sapiens): Termination of mRNA translation occurs when a stop codon enters the A site of the ribosome, and in eukaryotes is mediated by release factors eRF1 and eRF3, which form a ternary eRF1/eRF3-guanosine triphosphate (GTP) complex.

GSPT1 (Eukaryotic peptide chain release factor GTP-binding subunit ERF3A) is a component of Translation release factor ERF1-ERF3 (complex).
  Evidence (PMID 29735640; Homo sapiens): Termination of mRNA translation occurs when a stop codon enters the A site of the ribosome, and in eukaryotes is mediated by release factors eRF1 and eRF3, which form a ternary eRF1/eRF3-guanosine triphosphate (GTP) complex.

GTP (small molecule) is a component of Translation release factor ERF1-ERF3 (complex).
  Evidence (PMID 29735640; Homo sapiens): Termination of mRNA translation occurs when a stop codon enters the A site of the ribosome, and in eukaryotes is mediated by release factors eRF1 and eRF3, which form a ternary eRF1/eRF3-guanosine triphosphate (GTP) complex.